Organism: Mus musculus
Assembly: Heterotetramer

Components:
Rara (Retinoic acid receptor alpha, UniProt P11416), 1 copy
Rxra (Retinoic acid receptor RXR-alpha, UniProt P28700), 1 copy
Ncoa2 (Nuclear receptor coactivator 2, UniProt Q61026)

Ligands: 9-cis-retinoic acid (CHEBI:50648); all-trans-retinoic acid (CHEBI:15367)
PDB structures: 1DKF, 3A9E
Evidence: biological system reconstruction evidence by experimental evidence from mixed species used in manual assertion (ECO:0005543)
References: PMID 21152046

Complex: RXRalpha-RARalpha-NCOA2 retinoic acid receptor complex
Complex Portal accession: CPX-818
Also called: RXR-RAR-NCOA2 complex; NR1B1-NR2B1-NCOA2 complex; RXRA-RARA-TIF2 complex

Member of the nuclear receptor family of ligand-regulated transcription factor complexes controlling the expression of numerous genes with a role in cellular differentiation, proliferation and apoptosis. The 9-cis retinoic acid receptor (retinoid X receptor, RXR) is an important member of the nuclear receptor family because it forms heterodimers with many other receptors, including the all-trans retinoic acid receptor (RAR). RAR and RXR transduce the retinoid signal into a variety of genetic responses, and their functions underlie the essential role played by retinoids in the development and homeostasis of vertebrates. A general model of RAR-RXR-mediated transcription proposes that unliganded RAR-RXR heterodimers are bound to regulatory elements of their target genes and interact with transcriptional repressor complexes such as NCOR/SMRT/SIN3 to recruit histone deacetylases that lead to repression of target gene transcription. Binding of agonist ligand to the nuclear receptor, triggers a conformational change in the ligand binding domain (LBD) with the repositioning of the C-terminal helix H12 creating a binding surface that allow coactivator to bind. Antagonist ligands that prevent the C-terminal helix H12 from adopting its active conformation facilitate the interactions with corepressors.

Properties: All RXR heterodimers cooperatively bind response elements composed of two hexameric half-sites arranged in a direct repeat configuration with characteristic inter-half-site spacings of 1-5 base-pairs (known as DR1-DR5, respectively), giving the complex specificity for a 12-mer motif. DR motifs are asymmetric and can be read in one direction only. RXR-RAR complexes preferentially bind DR2 and DR5 but also associates with DR1 under specific conditions. RXR and partner NR first dimerize, then bind to the DNA which involves polar functional groups in the minor grooves of DNA, as well as a well-ordered hydration spine associating with the DNA structure. A minor groove compression at the protein-protein junction is also electrostatically favorable. Coactivator proteins like NCOA2 contain one or more consensus LXXLL (where X is any amino acid) motifs that form an alpha-helix that fits into the hydrophobic cleft on the LBD to allow activation of target genes.

Gene Ontology: DNA-binding transcription factor activity, RNA polymerase II-specific (GO:0000981); retinoic acid binding (GO:0001972); transcription regulator complex (GO:0005667); mRNA transcription from RNA polymerase II promoter (GO:0042789); retinoic acid-responsive element binding (GO:0044323); RNA polymerase II transcription factor complex (GO:0090575)